1-phosphosphingoid base
=======================

SwissLipids class SLM:000389425.
Parent class: Phosphosphingolipids; Sphingoid bases and derivatives
Formula: C3H8NO5PR
SMILES: [NH3+][C@@H](COP([O-])([O-])=O)[C@H](O)[*]
ChEBI: CHEBI:76941
Lipid structures in the class: 5